ADP-D-ribosyl-nitrogen-reductases (cpd22243) in ModelSEED biochemistry

formula C21H33N9O14P2R2, charge 0; SMILES *[NH2+][C@@H](CCC[NH+]=C(N)NC[C@H]1O[C@H](OP(=O)([O-])OP(=O)([O-])OC[C@H]2O[C@@H](n3cnc4c(N)ncnc43)[C@H](O)[C@@H]2O)[C@@H](O)[C@H]1O)C(*)=O

Synonyms: a [dinitrogen reductase]-Nomega-alpha-( ADP-D-ribosyl)-L-arginine

MetaCyc ADP-D-ribosyl-nitrogen-reductases

Formed in:
- NAD + Nitrogen-reductases <=> Nicotinamide + ADP-D-ribosyl-nitrogen-reductases (rxn17626, EC 2.4.2.37)
- NAD + Cytochrome-c-arginines <=> H+ + Nicotinamide + ADP-D-ribosyl-nitrogen-reductases (rxn42259, EC 2.4.2.37)
Consumed in:
- ADP-D-ribosyl-nitrogen-reductases <=> ADPribose + Nitrogen-reductases (rxn18020, EC 3.2.2.24)
- H2O + ADP-D-ribosyl-nitrogen-reductases <=> ADPribose + Cytochrome-c-arginines (rxn43540, EC 3.2.2.24)